# Thymol
KEGG compound C09908

## Properties
Formula: C10H14O
Exact mass: 150.1045
Mol weight: 150.22

## Classification
Lipids > PR  Prenol lipids > PR01 Isoprenoids > PR0102 C10 isoprenoids (monoterpenes) > PR010209 Menthane monoterpenoids
Phytochemical compounds > Terpenoids > Monoterpenoids (C10) > Cyclic monoterpenes

## Comment
Same as: D01039

## Cross-references
CAS: 89-83-8
PubChem: 12094
ChEBI: 133663 27607
LIPIDMAPS: LMPR0102090029
KNApSAcK: C00000155
PDB-CCD: IPB[PDBj]
J-GLOBAL: J10.606B
